A compound

[Properties]
* Formula: C18H32O16
* Exact mass: 504.1690
* Mol weight: 504.44

[Reactions]
* this compound + H2O <=> Cellobiose + D-Glucose (R01444, EC 3.2.1.74)
* Cellotetraose + H2O <=> this compound + D-Glucose (R03801, EC 3.2.1.74)

Name of this compound: Cellotriose
KEGG compound C06219

[Comment]
* Same as: G00318

[Cross-references]
* PubChem: 8465
* ChEBI: 3528
* PDB-CCD: CT3[PDBj] CTR[PDBj]
* J-GLOBAL: J18.009B
